MTRR: innate immunity interactions
Curated in InnateDB. Organism: Homo sapiens.

MTRR interacts with ELAVL1 (physical association; MTRR rna). anti bait coimmunoprecipitation, epithelial cell, cervical cancer cell line, PMID 19322201